Regulated operon: yxkC
Organism: Bacillus subtilis 168
Source: DBTBS 4.1

Genes
Genes Synonyms Direction Genome position Function COG ID
yxkC
+ 3989232..3989873

 

Operon evidence: Northern blotting (0.7 kb transcript); downstream gene is on the opposite strand
Reference: Serizawa M, et al. (2004), Yoshida K, et al. (2003), Yoshida K, et al. (2000)

Promoters

Binding factor Regulation Location Absolute position Binding seq.(cis-element) Experimental evidence
SigD Promoter ND 3989157..3989206 ATATTGACTAAGAGAAATAATATAGGCATTATAGTACATATGTTTCGTAC Serizawa M, et al. (2004): AR NB
TnrA Negative ND 3989201..3989217 TCGTACATTTTATTACA Yoshida K, et al. (2003): AR HM GS

Terminator

Terminator sequence Absolute position Position from stop codon Free energy [kcal/mol] Downstream of
AACAAGGGTGCCTGTTTAGGCACCCTTGTTCTTTAAAAAA
     >>>>>>>>    <<<<<<<<
3989884..3989903
11..30
-16.8
yxkC
